# SLITRK2
Organism: Homo sapiens
Protein name: SLIT and NTRK-like protein 2

Ligands in cell-cell communication lists:
PTPRS (Receptor-type tyrosine-protein phosphatase S): listed by Cellinker (via LIANA), ConnectomeDB2025; most lists have ligand and receptor the other way round; PMID 23345436
PTPRD (Receptor-type tyrosine-protein phosphatase delta): listed by ConnectomeDB2025; most lists have ligand and receptor the other way round; PMID 23345436, 25989451